Hydrogen Peroxide (part 11 of 23)
Homo sapiens, Comparative Toxicogenomics Database, MeSH D006861

- Acetylcysteine inhibits the reaction [Hydrogen Peroxide results in increased expression of SOD2 mRNA] (PMID 8760145, 9535218)
- Acetylcysteine inhibits the reaction [Hydrogen Peroxide results in increased expression of SOD2 protein] (PMID 9535218)
- Curcumin inhibits the reaction [Hydrogen Peroxide results in decreased expression of SOD2 mRNA] (PMID 31521693)
- dendrobine inhibits the reaction [Hydrogen Peroxide results in decreased expression of SOD2 protein] (PMID 36058301)
- eckol inhibits the reaction [Hydrogen Peroxide results in decreased expression of and results in decreased activity of SOD2 protein] (PMID 24700636)
- er-xian decoction inhibits the reaction [Hydrogen Peroxide results in decreased expression of SOD2 mRNA] (PMID 36567042)
- er-xian decoction inhibits the reaction [Hydrogen Peroxide results in decreased expression of SOD2 protein] (PMID 36567042)
- Estradiol inhibits the reaction [Hydrogen Peroxide results in decreased expression of SOD2 mRNA] (PMID 36567042)
- Estradiol inhibits the reaction [Hydrogen Peroxide results in decreased expression of SOD2 protein] (PMID 36567042)
- [GYY 4137 results in increased abundance of Hydrogen Sulfide] inhibits the reaction [Hydrogen Peroxide results in decreased expression of SOD2 protein] (PMID 26422756)
- [Hydrogen Peroxide co-treated with Nitroprusside] results in increased expression of SOD2 protein (PMID 20674559)
- Hydrogen Peroxide results in decreased expression of and results in decreased activity of SOD2 protein (PMID 24700636)
- nitroxoline inhibits the reaction [Hydrogen Peroxide results in decreased expression of SOD2 protein] (PMID 31638783)
- Plant Extracts inhibits the reaction [Hydrogen Peroxide results in decreased expression of SOD2 protein] (PMID 22902249)
- Quercetin inhibits the reaction [Hydrogen Peroxide results in decreased expression of SOD2 protein] (PMID 22902249)
- Resveratrol inhibits the reaction [Hydrogen Peroxide results in decreased expression of SOD2 protein] (PMID 22902249)
- SOD2 protein affects the abundance of Hydrogen Peroxide (PMID 22580338)
- SOD2 protein affects the susceptibility to Hydrogen Peroxide (PMID 9569045)
- SOD2 protein promotes the reaction [Paraquat results in increased chemical synthesis of and results in increased secretion of Hydrogen Peroxide] (PMID 10464329)
- SOD2 protein results in decreased secretion of Hydrogen Peroxide (PMID 22429591)
- SOD2 protein results in increased abundance of Hydrogen Peroxide (PMID 11297530, 18930813, 24024155)
- SOD2 protein results in increased chemical synthesis of and results in increased secretion of Hydrogen Peroxide (PMID 10464329)
- SOD2 protein results in increased chemical synthesis of Hydrogen Peroxide (PMID 22580338)
- Acetylcysteine inhibits the reaction [Hydrogen Peroxide results in decreased expression of SP1 protein] (PMID 33360347)
- Glutathione inhibits the reaction [Hydrogen Peroxide results in decreased expression of SP1 protein] (PMID 20435036)
- Glutathione inhibits the reaction [Hydrogen Peroxide results in decreased expression of SP3 protein] (PMID 20435036)
- Glutathione inhibits the reaction [Hydrogen Peroxide results in decreased expression of SP4 protein] (PMID 20435036)
- naringin inhibits the reaction [Hydrogen Peroxide results in decreased expression of SP7 mRNA] (PMID 26482937)
- [isoquercitrin co-treated with Hydrogen Peroxide] results in increased expression of SQLE mRNA (PMID 18032389)
- Hydrogen Peroxide promotes the reaction [TRIM44 protein promotes the reaction [SQSTM1 protein binds to SQSTM1 protein]] (PMID 39152142)
- SQSTM1 protein results in decreased susceptibility to Hydrogen Peroxide (PMID 17360324)
- Hydrogen Peroxide inhibits the reaction [beta-methylcholine results in increased phosphorylation of SRC protein] (PMID 21179406)
- [isoquercitrin co-treated with Hydrogen Peroxide] results in increased cleavage of and results in increased activity of SREBF2 protein (PMID 18032389)
- [isoquercitrin co-treated with Hydrogen Peroxide] results in increased expression of SREBF2 mRNA (PMID 18032389)
- SREBF2 protein affects the susceptibility to [isoquercitrin co-treated with Hydrogen Peroxide] (PMID 18032389)
- [Hydrogen Peroxide co-treated with Theophylline] results in increased expression of SRSF3 protein (PMID 18951874)
- [Hydrogen Peroxide co-treated with Theophylline] results in decreased expression of ST3GAL3 protein (PMID 18951874)
- [Hydrogen Peroxide co-treated with Theophylline] results in increased expression of STAM2 protein (PMID 18951874)
- Hydrogen Peroxide affects the reaction [vanadium pentoxide results in increased phosphorylation of and results in increased activity of STAT1 protein] (PMID 18322232)
- 1,10-phenanthroline inhibits the reaction [Hydrogen Peroxide affects the localization of STAT3 protein] (PMID 10364193)
- [ferrous sulfate co-treated with Copper Sulfate] promotes the reaction [Hydrogen Peroxide affects the localization of STAT3 protein] (PMID 10364193)
- Genistein inhibits the reaction [Hydrogen Peroxide affects the localization of STAT3 protein] (PMID 10364193)
- Hydrogen Peroxide promotes the reaction [oxophenylarsine affects the localization of STAT3 protein] (PMID 10364193)
- Hydrogen Peroxide results in increased phosphorylation of and affects the localization of STAT3 protein (PMID 10364193)
- oxophenylarsine promotes the reaction [Hydrogen Peroxide affects the localization of STAT3 protein] (PMID 10364193)
- Vanadates promotes the reaction [Hydrogen Peroxide affects the localization of STAT3 protein] (PMID 10364193)
- [Hydrogen Peroxide co-treated with Theophylline] results in increased expression of STK24 protein (PMID 18951874)
- [Hydrogen Peroxide co-treated with Theophylline] results in increased expression of STK35 protein (PMID 18951874)
- [Hydrogen Peroxide co-treated with Theophylline] results in increased expression of SUZ12P1 protein (PMID 18951874)
- [Hydrogen Peroxide co-treated with Theophylline] results in decreased expression of TARS2 protein (PMID 18951874)
- [Hydrogen Peroxide co-treated with Theophylline] results in increased expression of TAS2R14 protein (PMID 18951874)
- [Hydrogen Peroxide co-treated with Theophylline] results in increased expression of TBXAS1 protein (PMID 18951874)
- [Hydrogen Peroxide co-treated with Theophylline] results in decreased expression of TCF3 protein (PMID 18951874)
- [Hydrogen Peroxide co-treated with Quinic Acid analog] results in increased expression of TDG mRNA (PMID 21751221)
- [Hydrogen Peroxide co-treated with Theophylline] results in increased expression of TEFM protein (PMID 18951874)
- alpha-Tocopherol inhibits the reaction [Hydrogen Peroxide results in decreased activity of TERT protein] (PMID 20112180)
- [geniposide co-treated with Hydrogen Peroxide] results in decreased expression of TET1 mRNA (PMID 37940031)
- [geniposide co-treated with Hydrogen Peroxide] results in decreased expression of TET1 protein (PMID 37940031)
- [geniposide co-treated with Hydrogen Peroxide] results in decreased expression of TET2 mRNA (PMID 37940031)
- [geniposide co-treated with Hydrogen Peroxide] results in decreased expression of TET2 protein (PMID 37940031)
- Resveratrol inhibits the reaction [Hydrogen Peroxide results in decreased expression of TFAM mRNA] (PMID 23859249)
- Clofibrate inhibits the reaction [Hydrogen Peroxide results in increased expression of TGFB1 mRNA] (PMID 12573136)
- Hydrogen Peroxide affects the reaction [tubeimoside II affects the reaction [TGFB1 protein affects the expression of VIM protein]] (PMID 33412154)
- pirinixic acid inhibits the reaction [Hydrogen Peroxide results in increased expression of TGFB1 mRNA] (PMID 12573136)
- TGFB1 protein affects the susceptibility to Hydrogen Peroxide (PMID 32980322)
- TGFB1 protein inhibits the reaction [Hydrogen Peroxide results in increased expression of TP53 protein] (PMID 32980322)
- [Minocycline co-treated with Hydrogen Peroxide co-treated with TGFB2] results in increased expression of XIAP mRNA (PMID 20606027)
- [Minocycline co-treated with Hydrogen Peroxide co-treated with TGFB2] results in increased expression of XIAP protein (PMID 20606027)
- TGFB2 protein affects the reaction [Hydrogen Peroxide results in increased expression of TP53 protein] (PMID 32980322)
- TGFB2 protein affects the susceptibility to Hydrogen Peroxide (PMID 32980322)
- TH protein affects the susceptibility to Hydrogen Peroxide (PMID 19815691)
- Quercetin inhibits the reaction [Hydrogen Peroxide results in decreased expression of TJP1 protein] (PMID 20445016)
- [Hydrogen Peroxide co-treated with Theophylline] results in increased expression of TMC5 protein (PMID 18951874)
- [Hydrogen Peroxide co-treated with Theophylline] results in increased expression of TMED4 protein (PMID 18951874)
- [Hydrogen Peroxide co-treated with Theophylline] results in increased expression of TMEM106B protein (PMID 18951874)
- [Hydrogen Peroxide co-treated with Theophylline] results in decreased expression of TMEM243 protein (PMID 18951874)
- [Hydrogen Peroxide co-treated with Theophylline] results in decreased expression of TMEM260 protein (PMID 18951874)
- [Hydrogen Peroxide co-treated with Theophylline] results in decreased expression of TMEM80 protein (PMID 18951874)
- [Hydrogen Peroxide co-treated with Theophylline] results in increased expression of TMEM87B protein (PMID 18951874)
- acetovanillone inhibits the reaction [TNF protein results in increased abundance of Hydrogen Peroxide] (PMID 19608869)
- Acetylcysteine inhibits the reaction [TNF protein results in increased abundance of Hydrogen Peroxide] (PMID 19608869)
- Alginic Acid inhibits the reaction [TNF protein results in increased abundance of Hydrogen Peroxide] (PMID 12723939)
- allicin inhibits the reaction [TNF protein results in increased abundance of Hydrogen Peroxide] (PMID 12723939)
- Ascorbic Acid inhibits the reaction [Hydrogen Peroxide results in increased expression of TNF protein] (PMID 28285367)
- Ascorbic Acid inhibits the reaction [TNF protein results in increased abundance of Hydrogen Peroxide] (PMID 12723939)
- chromic chloride inhibits the reaction [[Hydrogen Peroxide co-treated with Tetradecanoylphorbol Acetate] results in increased secretion of TNF protein] (PMID 11726202)
- cobaltiprotoporphyrin inhibits the reaction [TNF protein results in increased abundance of Hydrogen Peroxide] (PMID 19608869)
- diphenyleneiodonium inhibits the reaction [TNF protein results in increased abundance of Hydrogen Peroxide] (PMID 19608869)
- diphenyliodonium inhibits the reaction [TNF protein results in increased abundance of Hydrogen Peroxide] (PMID 10802230)
- [Hydrogen Peroxide co-treated with Tetradecanoylphorbol Acetate] results in increased secretion of TNF protein (PMID 11726202)
- inotodiol inhibits the reaction [Hydrogen Peroxide results in increased expression of TNF mRNA] (PMID 35759867)
- kahweol inhibits the reaction [Hydrogen Peroxide results in increased expression of TNF protein] (PMID 31306736)
- lycium barbarum polysaccharide inhibits the reaction [Hydrogen Peroxide results in increased expression of TNF mRNA] (PMID 38202631)
- oxophenylarsine inhibits the reaction [TNF protein results in increased abundance of Hydrogen Peroxide] (PMID 10802230)
- Ozone inhibits the reaction [Hydrogen Peroxide results in increased expression of TNF mRNA] (PMID 27842206)
- Quercetin inhibits the reaction [Hydrogen Peroxide results in increased expression of TNF mRNA] (PMID 20361964)
- Quercetin inhibits the reaction [TNF protein results in increased abundance of Hydrogen Peroxide] (PMID 16794257)
- Selenium affects the reaction [TNF protein results in increased abundance of Hydrogen Peroxide] (PMID 10802230)
- Selenium inhibits the reaction [TNF protein results in increased abundance of Hydrogen Peroxide] (PMID 10802230)
- TNF protein results in decreased susceptibility to Hydrogen Peroxide (PMID 11034997)
- TNF protein results in increased abundance of Hydrogen Peroxide (PMID 10802230, 12723939, 19608869)
- [Hydrogen Peroxide co-treated with Theophylline] results in increased expression of TNFAIP8 protein (PMID 18951874)
- 1,3-dimethylthiourea inhibits the reaction [Hydrogen Peroxide results in increased expression of TNFRSF1A protein] (PMID 9870925)
- calphostin C inhibits the reaction [Hydrogen Peroxide results in increased expression of TNFRSF1A protein] (PMID 9870925)
- Dimethyl Sulfoxide inhibits the reaction [Hydrogen Peroxide results in increased expression of TNFRSF1A protein] (PMID 9870925)
- KB R8301 inhibits the reaction [Hydrogen Peroxide results in increased expression of TNFRSF1A protein] (PMID 9870925)
- TNFRSF1B protein results in decreased susceptibility to Hydrogen Peroxide (PMID 22110694)
- myricitrin inhibits the reaction [Hydrogen Peroxide results in increased expression of TNFSF11 protein] (PMID 25130202)
- [2-(4-morpholinyl)-8-phenyl-4H-1-benzopyran-4-one co-treated with Hydrogen Peroxide] results in increased expression of TP53 mRNA (PMID 30265530)
- 2-morpholin-4-yl-6-thianthren-1-yl-pyran-4-one inhibits the reaction [Hydrogen Peroxide promotes the reaction [Resveratrol results in increased phosphorylation of TP53 protein]] (PMID 24933654)
- 2-morpholin-4-yl-6-thianthren-1-yl-pyran-4-one inhibits the reaction [Resveratrol promotes the reaction [Hydrogen Peroxide results in increased phosphorylation of TP53 protein]] (PMID 24933654)
- Acetylcysteine inhibits the reaction [Hydrogen Peroxide results in increased expression of TP53 mRNA] (PMID 9535218)
- Acetylcysteine inhibits the reaction [Hydrogen Peroxide results in increased expression of TP53 protein] (PMID 9535218)
- Cadmium Chloride inhibits the reaction [Hydrogen Peroxide results in increased expression of and results in increased activity of TP53 protein] (PMID 10531375)
- Cadmium inhibits the reaction [Hydrogen Peroxide results in increased expression of and results in increased activity of TP53 protein] (PMID 10531375)
- epigallocatechin gallate inhibits the reaction [Hydrogen Peroxide results in increased phosphorylation of and results in increased activity of TP53 protein] (PMID 15795422)
- er-xian decoction affects the reaction [Hydrogen Peroxide results in increased expression of TP53 mRNA] (PMID 36567042)
- Estradiol inhibits the reaction [Hydrogen Peroxide results in increased expression of TP53 mRNA] (PMID 36567042)
- EUK-134 inhibits the reaction [Hydrogen Peroxide results in increased expression of TP53 protein] (PMID 25005833)
- geniposide inhibits the reaction [Hydrogen Peroxide results in increased expression of TP53 mRNA] (PMID 37940031)
- geniposide inhibits the reaction [Hydrogen Peroxide results in increased expression of TP53 protein] (PMID 37940031)
- hesperetin inhibits the reaction [Hydrogen Peroxide results in increased phosphorylation of and results in increased activity of TP53 protein] (PMID 15795422)
- [Hydrogen Peroxide co-treated with Metformin] results in decreased expression of TP53 protein (PMID 29185360)
- Hydrogen Peroxide inhibits the reaction [N-(N-(3,5-difluorophenacetyl)alanyl)phenylglycine tert-butyl ester results in decreased expression of TP53 protein] (PMID 25005833)
- Hydrogen Peroxide promotes the reaction [Resveratrol results in increased phosphorylation of TP53 protein] (PMID 24933654)
- Hydrogen Peroxide results in increased expression of and results in increased activity of TP53 protein (PMID 10531375)
- Hydrogen Peroxide results in increased expression of and results in increased phosphorylation of TP53 protein (PMID 29110037)
- Hydrogen Peroxide results in increased phosphorylation of and results in increased activity of TP53 protein (PMID 15795422)
- inotodiol inhibits the reaction [Hydrogen Peroxide results in increased expression of TP53 mRNA] (PMID 35759867)
- myricitrin inhibits the reaction [Hydrogen Peroxide results in increased expression of TP53 protein] (PMID 23639522)
- naringenin inhibits the reaction [Hydrogen Peroxide results in increased phosphorylation of and results in increased activity of TP53 protein] (PMID 15795422)
- N-(oxo-5,6-dihydrophenanthridin-2-yl)-N,N-dimethylacetamide hydrochloride inhibits the reaction [Hydrogen Peroxide results in increased acetylation of TP53 protein] (PMID 30139380)
- Pergolide inhibits the reaction [Hydrogen Peroxide results in increased expression of TP53 protein] (PMID 15081873)
- perifosine inhibits the reaction [Hydrogen Peroxide results in increased expression of TP53 mRNA] (PMID 30265530)
- Quercetin inhibits the reaction [Hydrogen Peroxide results in increased expression of TP53 protein] (PMID 25108166)
- Quercetin inhibits the reaction [Hydrogen Peroxide results in increased phosphorylation of and results in increased activity of TP53 protein] (PMID 15795422)
- Resveratrol inhibits the reaction [Hydrogen Peroxide results in increased expression of TP53 mRNA] (PMID 27049278)
- Resveratrol inhibits the reaction [Hydrogen Peroxide results in increased expression of TP53 protein] (PMID 23859249)
- Resveratrol promotes the reaction [Hydrogen Peroxide results in increased phosphorylation of TP53 protein] (PMID 24933654)
- SN50 peptide inhibits the reaction [Hydrogen Peroxide results in increased expression of TP53 protein] (PMID 15081873)
- TP53 affects the reaction [Hydrogen Peroxide results in increased expression of TPT1 mRNA] (PMID 24067374)
- TP53 protein results in decreased susceptibility to Hydrogen Peroxide (PMID 21552291, 24067374)
- TP53 protein results in increased susceptibility to Hydrogen Peroxide (PMID 17301063)
- [Hydrogen Peroxide co-treated with Theophylline] results in increased expression of TPP2 protein (PMID 18951874)
- TPT1 protein results in decreased susceptibility to Hydrogen Peroxide (PMID 24067374)
- TRAP1 protein affects the susceptibility to Hydrogen Peroxide (PMID 21366594)
- TRAP1 protein results in decreased susceptibility to Hydrogen Peroxide (PMID 17853063)
- 2-morpholin-4-yl-6-thianthren-1-yl-pyran-4-one inhibits the reaction [Hydrogen Peroxide results in increased phosphorylation of TRIM28 protein] (PMID 24933654)
- 2-morpholin-4-yl-6-thianthren-1-yl-pyran-4-one inhibits the reaction [Resveratrol promotes the reaction [Hydrogen Peroxide results in increased phosphorylation of TRIM28 protein]] (PMID 24933654)
- Ascorbic Acid inhibits the reaction [Hydrogen Peroxide results in increased expression of TRIM28 protein] (PMID 28285367)
- Resveratrol promotes the reaction [Hydrogen Peroxide results in increased phosphorylation of TRIM28 protein] (PMID 24933654)
- [Hydrogen Peroxide co-treated with Theophylline] results in increased expression of TRIM4 protein (PMID 18951874)
- [Hydrogen Peroxide co-treated with Theophylline] results in increased expression of TRMT10A protein (PMID 18951874)
- [Hydrogen Peroxide co-treated with Theophylline] results in decreased expression of TRMT61A protein (PMID 18951874)
- Ascorbic Acid inhibits the reaction [Hydrogen Peroxide promotes the reaction [TRPC5 protein results in increased transport of Calcium]] (PMID 21127073)
- Gallic Acid inhibits the reaction [Hydrogen Peroxide promotes the reaction [TRPC5 protein results in increased transport of Calcium]] (PMID 21127073)
- Hydrogen Peroxide promotes the reaction [TRPC5 protein results in increased transport of Calcium] (PMID 21127073)
- Resveratrol inhibits the reaction [Hydrogen Peroxide promotes the reaction [TRPC5 protein results in increased transport of Calcium]] (PMID 21127073)
- TRPM2 protein results in increased susceptibility to Hydrogen Peroxide (PMID 29658714, 30625984)
- 9-phenanthrol inhibits the reaction [Hydrogen Peroxide results in increased expression of TRPM4 protein] (PMID 28214884)
- Dithiothreitol inhibits the reaction [Hydrogen Peroxide results in increased expression of TRPM4 protein] (PMID 28214884)
- [Hydrogen Peroxide co-treated with Theophylline] results in increased expression of TRPM7 protein (PMID 18951874)
- Ascorbic Acid inhibits the reaction [Hydrogen Peroxide results in increased expression of TRPV1 protein] (PMID 28285367)
- [Hydrogen Peroxide co-treated with Theophylline] results in increased expression of TTC3 protein (PMID 18951874)
- [Hydrogen Peroxide co-treated with Theophylline] results in increased expression of TTN protein (PMID 18951874)
- [Hydrogen Peroxide co-treated with Theophylline] results in decreased expression of TUBA1B protein (PMID 18951874)
- [Hydrogen Peroxide co-treated with Theophylline] results in increased expression of TUBD1 protein (PMID 18951874)
- [Hydrogen Peroxide co-treated with Quinic Acid analog] results in increased expression of TXN mRNA (PMID 21751221)
- TXN protein results in decreased susceptibility to Hydrogen Peroxide (PMID 10754530, 16024017)
- [formononetin co-treated with Hydrogen Peroxide] results in increased expression of TXNRD1 mRNA (PMID 34077701)
- [formononetin co-treated with Hydrogen Peroxide] results in increased expression of TXNRD1 protein (PMID 34077701)
- [Hydrogen Peroxide co-treated with Quinic Acid analog] results in increased expression of TXNRD1 mRNA (PMID 21751221)
- Wortmannin inhibits the reaction [[formononetin co-treated with Hydrogen Peroxide] results in increased expression of TXNRD1 mRNA] (PMID 34077701)
- [Hydrogen Peroxide co-treated with Theophylline] results in increased expression of UBFD1 protein (PMID 18951874)
- [Hydrogen Peroxide co-treated with Theophylline] results in increased expression of UBR3 protein (PMID 18951874)
- [Hydrogen Peroxide co-treated with Theophylline] results in decreased expression of UBTF protein (PMID 18951874)
- [Hydrogen Peroxide co-treated with Theophylline] results in increased expression of UFM1 protein (PMID 18951874)
- [Gallic Acid co-treated with gallocatechol co-treated with epigallocatechin gallate co-treated with epicatechin gallate] inhibits the reaction [Hydrogen Peroxide results in decreased expression of UQCRC2 protein] (PMID 29061316)
- Polyphenols inhibits the reaction [Hydrogen Peroxide results in decreased expression of UQCRC2 protein] (PMID 30316844)
- Polyphenols inhibits the reaction [Hydrogen Peroxide results in decreased expression of UQCRFS1 mRNA] (PMID 30316844)
- [Hydrogen Peroxide co-treated with Theophylline] results in decreased expression of UVRAG protein (PMID 18951874)
- 9-phenanthrol inhibits the reaction [Hydrogen Peroxide results in increased secretion of VCAM1 protein] (PMID 28214884)
- alpha-Tocopherol inhibits the reaction [Hydrogen Peroxide results in increased expression of VCAM1 protein] (PMID 12566129)
- anagliptin inhibits the reaction [Hydrogen Peroxide results in increased expression of VCAM1 mRNA] (PMID 31586451)
- Ascorbic Acid inhibits the reaction [Hydrogen Peroxide results in increased expression of VCAM1 mRNA] (PMID 25305479)
- Ascorbic Acid inhibits the reaction [Hydrogen Peroxide results in increased expression of VCAM1 protein] (PMID 25305479)
- Plant Extracts inhibits the reaction [Hydrogen Peroxide results in increased expression of VCAM1 mRNA] (PMID 25305479)
- Plant Extracts inhibits the reaction [Hydrogen Peroxide results in increased expression of VCAM1 protein] (PMID 25305479)
- Polysaccharides inhibits the reaction [Hydrogen Peroxide results in increased expression of VCAM1 mRNA] (PMID 25305479)
- Polysaccharides inhibits the reaction [Hydrogen Peroxide results in increased expression of VCAM1 protein] (PMID 25305479)
- Acetylcysteine inhibits the reaction [Hydrogen Peroxide promotes the reaction [VDAC1 protein binds to VDAC1 protein]] (PMID 28343033)
- Acetylcysteine inhibits the reaction [Hydrogen Peroxide results in increased expression of VDAC1 protein] (PMID 28343033)
- asiatic acid inhibits the reaction [Hydrogen Peroxide results in increased expression of VDAC1 mRNA] (PMID 18802751)
- Hydrogen Peroxide promotes the reaction [VDAC1 protein binds to VDAC1 protein] (PMID 28343033)
- Hydrogen Peroxide promotes the reaction [VDAC2 protein binds to VDAC2 protein] (PMID 29229420)
- [Hydrogen Peroxide promotes the reaction [VDAC2 protein binds to VDAC2 protein]] which affects the localization of VDAC2 (PMID 29229420)
- Acetylcysteine inhibits the reaction [[Tetradecanoylphorbol Acetate co-treated with Hydrogen Peroxide] results in increased secretion of VEGFA protein] (PMID 19910455)
- epigallocatechin gallate promotes the reaction [Warfarin inhibits the reaction [Hydrogen Peroxide results in increased expression of VEGFA mRNA]] (PMID 36162953)
- epigallocatechin gallate promotes the reaction [Warfarin inhibits the reaction [Hydrogen Peroxide results in increased expression of VEGFA protein]] (PMID 36162953)
- Grape Seed Extract promotes the reaction [Hydrogen Peroxide results in increased expression of VEGFA mRNA] (PMID 12374620)
- Grape Seed Extract promotes the reaction [Hydrogen Peroxide results in increased expression of VEGFA protein] (PMID 12374620)
- [Hydrogen Peroxide results in increased abundance of Reactive Oxygen Species] which results in increased expression of VEGFA mRNA (PMID 24489904)
- Quercetin inhibits the reaction [Hydrogen Peroxide results in increased expression of VEGFA mRNA] (PMID 20021702)
- [Tetradecanoylphorbol Acetate co-treated with Hydrogen Peroxide] results in increased secretion of VEGFA protein (PMID 19910455)
- Warfarin inhibits the reaction [Hydrogen Peroxide results in increased expression of VEGFA mRNA] (PMID 36162953)
- Warfarin inhibits the reaction [Hydrogen Peroxide results in increased expression of VEGFA protein] (PMID 36162953)
- VHL protein mutant form affects the reaction [Deferoxamine results in decreased susceptibility to Hydrogen Peroxide] (PMID 18515279)
- VHL protein mutant form affects the susceptibility to Hydrogen Peroxide (PMID 18515279)
- [Hydrogen Peroxide co-treated with Theophylline] results in increased expression of VPS26A protein (PMID 18951874)
- [Hydrogen Peroxide co-treated with Theophylline] results in decreased expression of VPS35L protein (PMID 18951874)
- [Hydrogen Peroxide co-treated with Theophylline] results in decreased expression of VSX1 protein (PMID 18951874)
- [Hydrogen Peroxide co-treated with Theophylline] results in increased expression of WDR20 protein (PMID 18951874)
- [Hydrogen Peroxide co-treated with Theophylline] results in increased expression of WHAMMP3 protein (PMID 18951874)
- [Hydrogen Peroxide results in increased abundance of Reactive Oxygen Species] which results in increased expression of WNT1 mRNA (PMID 24489904)
- [Hydrogen Peroxide co-treated with Theophylline] results in increased expression of WTAP protein (PMID 18951874)
- [Hydrogen Peroxide co-treated with Theophylline] results in decreased expression of WWOX protein (PMID 18951874)
- [Hydrogen Peroxide co-treated with Theophylline] results in increased expression of WWOX protein (PMID 18951874)
- XAF1 protein results in increased susceptibility to Hydrogen Peroxide (PMID 17570219)
- Acetylcysteine inhibits the reaction [XBP1 protein inhibits the reaction [Hydrogen Peroxide results in increased abundance of Reactive Oxygen Species]] (PMID 21138464)
- XBP1 protein inhibits the reaction [Hydrogen Peroxide results in increased abundance of Reactive Oxygen Species] (PMID 21138464)
- XBP1 protein results in decreased susceptibility to Hydrogen Peroxide (PMID 21138464)
- Ascorbic Acid inhibits the reaction [Hydrogen Peroxide results in increased activity of XDH protein] (PMID 28285367)
- [Hydrogen Peroxide co-treated with Quinic Acid analog] results in increased expression of XPA mRNA (PMID 21751221)
- [Hydrogen Peroxide co-treated with Quinic Acid analog] results in increased expression of XRCC1 mRNA (PMID 21751221)
- [Metformin co-treated with Hydrogen Peroxide] results in decreased activity of XRCC1 protein (PMID 29185360)
- XRCC1 protein affects the reaction [Hydrogen Peroxide results in decreased abundance of NAD] (PMID 35778544)
- XRCC1 results in decreased susceptibility to Hydrogen Peroxide (PMID 20705543)
- [Hydrogen Peroxide co-treated with Quinic Acid analog] results in increased expression of XRCC5 mRNA (PMID 21751221)
- [Hydrogen Peroxide co-treated with Theophylline] results in increased expression of XYLB protein (PMID 18951874)
- [Hydrogen Peroxide co-treated with Theophylline] results in decreased expression of YIPF4 protein (PMID 18951874)
- [Hydrogen Peroxide co-treated with Theophylline] results in decreased expression of YJU2B protein (PMID 18951874)
- [(4-(((2-(3-fluoro-4-(trifluoromethyl)phenyl)-4-methyl-1,3-thiazol-5-yl)methyl)sulfanyl)-2-methylphenoxy)acetic acid co-treated with Hydrogen Peroxide] results in increased expression of YWHAE protein (PMID 21400612)
- [Hydrogen Peroxide co-treated with Theophylline] results in increased expression of ZBTB18 protein (PMID 18951874)
- [Hydrogen Peroxide co-treated with Theophylline] results in decreased expression of ZBTB25 protein (PMID 18951874)
